Ion Channel and Phorbal Esters Signaling Pathway
Source: PathBank, through Pathway Commons. Organism: Homo sapiens.
Genes (4): P2RY2, PLCG1, PRKCA, PRKCB
Pathway Commons derived these pairs by rule from the database's reactions. Any PMIDs belong to those reactions, and may not test the pair.

Network:
- Found in complexes with one another: P2RY2, PLCG1.
- Found in complexes with one another: PRKCA, PRKCB.